Pathway: ferrichrome biosynthesis
Organism: Omphalotus olearius (Jack o'lantern)

Class: Siderophore biosynthesis

Member: Acyltransferase ato1, gene ato1, UniProt Q52UT1, EC 2.3.1.-
  Function: L-ornithine N(5)-monooxygenase; part of the siderophore biosynthetic pathway (PubMed:16019163). Omphalotus olearius produces ferrichrome A, but no other siderophore has been detected (PubMed:16019163). Ferrichrome A consists of a hexapeptide ring made up of one glycine, two serine, and three N(5)-hydroxyornithine amino acid residues, the latter acylated by trans-(alpha-methyl)-glutaconic acid residues (PubMed:16019163). The biosynthesis of ferrichrome A depends on the hydroxylation of ornithine to N(5)-hydroxyornithine, catalyzed by the monooxygenase omo1 (PubMed:16019163). The second step, the acylation of N(5)-hydroxy-L-ornithine is probably catalyzed by the N-acyltransferase ato1 (PubMed:16019163). Finally, assembly of ferrichrome A is catalyzed by the nonribosomal peptide synthase (NRPS) fso1 (PubMed:16019163).
  Evidence for the pathway: curator inference (PMID:16019163)
Member: Nonribosomal peptide synthetase fso1, gene fso1, UniProt Q52US9, EC 6.3.2.-
  Function: Nonribosomal peptide synthetase; part of the siderophore biosynthetic pathway (PubMed:16019163). Omphalotus olearius produces ferrichrome A, but no other siderophore has been detected (PubMed:16019163). Ferrichrome A consists of a hexapeptide ring made up of one glycine, two serine, and three N(5)-hydroxyornithine amino acid residues, the latter acylated by trans-(alpha-methyl)-glutaconic acid residues (PubMed:16019163). The biosynthesis of ferrichrome A depends on the hydroxylation of ornithine to N(5)-hydroxyornithine, catalyzed by the monooxygenase omo1 (PubMed:16019163). The second step, the acylation of N(5)-hydroxy-L-ornithine is probably catalyzed by the N-acyltransferase ato1 (PubMed:16019163). Finally, assembly of ferrichrome A is catalyzed by the nonribosomal peptide synthase (NRPS) fso1 (PubMed:16019163).
  Evidence for the pathway: curator inference (PMID:16019163)
Member: L-ornithine N(5)-monooxygenase, gene omo1, UniProt Q52UT0, EC 1.14.13.196
  L-ornithine + NADPH + O2 = N(5)-hydroxy-L-ornithine + NADP(+) + H2O [RHEA:41508]
  L-ornithine + NADH + O2 = N(5)-hydroxy-L-ornithine + NAD(+) + H2O [RHEA:41512]
  Cofactors: FAD
  Evidence for the pathway: curator inference (PMID:16019163)
